MNXR121821: RXN-5502.c

Reaction: biochanin A + H(+) + H2O = 2,5,7-trihydroxy-4'-methoxyisoflavanone
Mass and charge balanced.
Compounds:
- biochanin A (MNXM1728; chebi:58194), C16H11O5, charge -1, SMILES COC1=CC=C(C2=COC3=C(C2=O)C(O)=CC([O-])=C3)C=C1
- H(+) (MNXM1; mnx:PROTON), H, charge 1, SMILES [H+]
- H2O (WATER; mnx:WATER), H2O, charge 0, SMILES [H]O[H]
- 2,5,7-trihydroxy-4'-methoxyisoflavanone (MNXM9769; chebi:133308), C16H14O6, charge 0, SMILES COC1=CC=C([C@@H]2C(=O)C3=C(C=C(O)C=C3O)O[C@H]2O)C=C1

The same reaction in each source database:
- MetaCyc RXN-5502: (2R,3S)-2,5,7-trihydroxy-4'-methoxyisoflavanone => biochanin-A + H2O + H+
- ModelSEED rxn24105 (RXN-5502.c): 2,5,7-trihydroxy-4'-methoxyisoflavanone = H2O + H+ + Biochanin A
